PRM1 (SGD:S000005223)
Organism: Saccharomyces cerevisiae S288C
Type: Gene Ontology causal activity model

Annotated activities:
- PRM1 has no recorded molecular function [GO_REF:0000015]
- PRM1 acts in cell-cell fusion (part of cytogamy) [PMID 11062271, PMID 15590839]
Other statements:
- PRM1 (located in fungal-type vacuole) [PMID 26928762]
- PRM1 (located in mating projection tip) [PMID 11062271]